Kinetic measurements of one enzymatic reaction
Homo sapiens: aldehyde dehydrogenase (NAD+) (EC 1.2.1.3), ALDH2 (P05091). Source: Kinetics and Specificity of Human Liver Aldehyde Dehydrogenases toward Aliphatic, Aromatic, and Fused Polycyclic Aldehydes (PMID 8605195).
  - forward direction; tissue liver; pH 9.5, 25 °C; Km(Salicylaldehyde) 0.00032 ± 4e-05 M, kcat 9.833 ± 1.167 s^-1

Reaction: NAD+ + H2O + Salicylaldehyde <-> NADH + H+ + Salicylate (SABIO-RK)